MYADM (myeloid associated differentiation marker)
Homo sapiens, CollecTRI2

Regulator class: other regulator or complex
Content: signed links from curated resources and from text mining of abstracts (ExTRI2); counts in brackets are statements of an increase or a decrease

Repressed targets (1):
- ICAM1 (intercellular adhesion molecule 1): GOA; PMID 23264465
